Organism: Homo sapiens
Source: UniProt family, family

Members (6):
1. ACOT1, ACOT2, ACOT4, ACOT6, ACOT8, BAAT

Category: C/M/P thioester hydrolase